Pathway figure: Model for the coordinated regulatory action of both the miRNA and siRNA pathways during the maintenance of AGO1 homeostasis
Paper: ARGONAUTE 1 homeostasis invokes the coordinate action of the microRNA and siRNA pathways. Allison C Mallory, et al. EMBO Rep. 2009 May;10(5):521-526. PMC2680873, F4
Automatic matches of the figure's words to Homo sapiens gene names (unchecked): AGO1

Caption: Model for the coordinated regulatory action of both the miRNA and siRNA pathways during the maintenance of AGO1 homeostasis. DCL1 processes MIR168 transcripts to produce the mature miR168, which associates with AGO1 protein and mediates cleavage of AGO1 messenger RNA (mRNA). AGO1 protein preferentially stabilizes miR168, which helps keep the levels of AGO1 mRNA, and thus the miRNA pathway, in check. In addition to miR168-directed regulation of AGO1, AGO1 mRNA also gives rise to transcripts that are substrates for SGS3, SDE5 and RDR6 and to the production of dsRNA, which is processed by DCL2 and DCL4 to produce siRNAs that regulate the level of AGO1 mRNA. AGO, ARGONAUTE; DCL, DICER-LIKE; dsRNA, double-stranded RNA; miRNA, microRNA; RDR6, RNA DEPENDENT RNA POLYMERASE 6; SDE5, SILENCING DEFECTIVE 5; SGS3, SUPPRESSOR OF GENE SILENCING 3; siRNA, short interfering RNA.
